Possible Homo sapiens genes, matched automatically to the figure's text: XDH, HTR6, PRKCD, IL2, HTR1B, PDE5A, ACHE, HSP90AA1, CDK1, PDE4D, CYP2D6, CASP2, ELANE, EGFR, TNF, DRD1, CASP1, VEGFA, APP, AKR1B1, AKT2, PTGS2, CA1, FGF1, ROCK1, PRKCA, CA9, ADRA2B, CASP8, MMP12, TRPV1, ADRA2C, CASP7, FGF2, AKT1, NOX4, EDNRA, HPSE, STAT3, ABCB1, MMP2, HTR2A, CASP6, MMP13, DRD2, HTR2B, KDR, RORC, LGALS3

Caption: Diagram of “component-target-pathway”. Light yellow represents ACS; Blue represents the major signaling pathways; Purple represents the target
Paper: Exploring the neuroprotection of the combination of astragaloside A, chlorogenic acid and scutellarin in treating chronic cerebral ischemia via network analysis and experimental validation. Fang Cheng, et al. Heliyon. 2024 Apr 30;10(8). PMC11036006, F4
Pathway figure: Diagram of “component-target-pathway”
